Complex: PAN2-PAN3 mRNA deadenylation complex
Organism: Caenorhabditis elegans
Complex Portal accession: CPX-653
Also called: Pan2-Pan3 complex

A poly(A)-specific 3' exoribonuclease required to regulate Poly(A) tails added to mRNA co-transcriptionally and which are required for the export of mature mRNAs to the cytoplasm The complex is responsible for the poly(A) trimming of the tail length to a transcript specific size which regulates translation repression and mRNA decay. The complex is non-essential, but its deletion results in increased polyA-tail length.

Gene Ontology: PAN complex (GO:0031251); nuclear-transcribed mRNA poly(A) tail shortening (GO:0000289); poly(A)-specific ribonuclease activity (GO:0004535)

Components:
panl-3 (PAN2-PAN3 deadenylation complex subunit PAN3, UniProt P34653)
panl-2 (PolyA-specific ribonuclease subunit panl-2, UniProt P53015)

EC: 3.1.13.4
Evidence: biological system reconstruction evidence based on inference from background scientific knowledge used in manual assertion (ECO:0005547)
References: PMID 23843623